Cpa3 (MGI:MGI:88479)
GO-CAM causal activity model. Organism: Mus musculus.

Annotated activities:
- Cpa3 acts causally upstream of or within regulation of angiotensin levels in blood [PMID 15173164]
- Cpa3 has peptidase activity; occurs in mast cell [PMID 23624557]